Compound: 8-Demethyl-8-(2-O-methyl-alpha-L-rhamnosyl)tetracenomycin C
KEGG compound C20975

[Properties]
* Formula: C29H30O15
* Exact mass: 618.1585
* Mol weight: 618.54

[Reactions]
* S-Adenosyl-L-methionine + 8-Demethyl-8-alpha-L-rhamnosyltetracenomycin C <=> S-Adenosyl-L-homocysteine + 8-Demethyl-8-(2-O-methyl-alpha-L-rhamnosyl)tetracenomycin C (R10956, EC 2.1.1.305)
* S-Adenosyl-L-methionine + 8-Demethyl-8-(2-O-methyl-alpha-L-rhamnosyl)tetracenomycin C <=> S-Adenosyl-L-homocysteine + 8-Demethyl-8-(2,3-di-O-methyl-alpha-L-rhamnosyl)tetracenomycin C (R10957, EC 2.1.1.306)

[Pathways]
* Biosynthesis of type II polyketide products (map01057)
* Metabolic pathways (map01100)
* Biosynthesis of secondary metabolites (map01110)

[Modules]
* Elloramycin biosynthesis, 8-demethyltetracenomycin C => elloramycin A (M00784)

[Classification]
* Lipids > PK  Polyketides > PK13 Aromatic polyketides > PK1312 Other aromatic polyketides

[Cross-references]
* PubChem: 254741434
